3prime-Hydroxy-Flavonoids (cpd22101) in ModelSEED biochemistry

Synonyms: a 3'-hydroxy-flavonoid

MetaCyc 3prime-Hydroxy-Flavonoids

Formed in:
- NADPH + O2 + H+ + Flavonoids <=> H2O + NADP + 3prime-Hydroxy-Flavonoids (rxn19707, EC 1.14.13.21)
Consumed in:
- S-Adenosyl-L-methionine + 3prime-Hydroxy-Flavonoids <=> S-Adenosyl-homocysteine + 3-O-methylflavonoids (rxn46987)